NAD+ biosynthetic pathways
The Roles of Caloric Restriction Mimetics in Central Nervous System Demyelination and Remyelination. Despoina Kaffe, et al. Curr Issues Mol Biol. 2023 Dec;45(12). PMC10742427, F5

NAD+ biosynthetic pathways. NA is converted to NAD+ via the Preiss–Handler pathway, whereas NAM and NR enter the salvage pathway to produce NAD+. The NAD+ salvage pathway recycles NAM that is generated as a byproduct of the activity of NAD+-consuming enzymes: CD38, PARP, and sirtuins. NMN is synthesized from NAM by NAMPT as well as from NR by NRKs. PARP: poly (ADP-ribose) polymerase; NMN: nicotinamide mononucleotide; NAMPT: nicotinamide phosphoribosyltransferase; NRKs: nicotinamide riboside kinases. Created with BioRender.com (accessed on 21 November 2023)

Possible Homo sapiens genes, matched automatically to the figure's text: NAMPT
